Curated chemical-gene interactions, Comparative Toxicogenomics Database
Organism: Drosophila melanogaster

The compound results in increased expression of mRNA:
- Adgf-D, Agxt, Ahcy, aralar1, AsnRS, AttA, bnb, cactin, CBARP, chrb, Cht4, Cyp28a5, Cyp309a1, Cyp4ac3, Cyp6a22, Cyp6a23, Cyp6d4, Cyp6d5, Decay, Dgp-1, ena, Exn, Galphaq, Gart, Gdi, GluProRS, Gs1, GstD1, GstD2, GstD4, GstD5, GstE1, hgo, Hn, Hrs, Hsp22, Idgf1, InR, Irp-1B, KAT2B, Ldh, Lk6, LysS, mal, Mal-A3, Mdr50, MED17, Men, Mer, Mlh1, Mocs1, Nep2, Nmdmc, Ocho, Paics, Pfas, Pfrx, Polr1B, POSH, Prx6c, Ptr, pug, Rac2, Reg-2, Rev1, rho, Rhp, Rpn12, pre-mod(mdg4)-Y, Sh, SkpD, smp-30, SNF4Agamma, Sodh1, Spn27A, SREBP, Thor, Tie, Tnpo, trbl, Tsf1, Tsp29Fa, Tsp42Ed, up, wdn, Xpc, yip2, Zw10 (PMID 15458575)
- Mrp4 (PMID 25474322)

The compound results in decreased expression of mRNA:
- Acp26Aa, Acp36DE, Acp62F, Acp76A, Ag5r2, AkhR, Alp4, alpha-Est10, alpha-Est2, alphaTry, amx, Amy-d, Baldspot, betaTry, botv, Btk, Chd3, Cyp18a1, Cyp4e3, Damm, daw, epsilonTry, etaTry, gammaTry, Ih, Jon25Bi, Jon99Ciii, Lsp1beta, Lsp2, lt, Manf, Map205, mbc, Mgat1, msopa, MsrA, Mst57Dc, nrv2, odd, Ork1, PGRP-SC1b, plx, Ptx1, Pu, apolpp, rhea, sgg, Spn28F, Spn38F, Tapdelta, thetaTry, TpnC47D, Try29F, Uro, wbl, wrapper, XRCC1, yip7 (PMID 15458575)

The compound results in increased activity of protein:
- Lon (PMID 27916526)

The compound results in increased expression of protein:
- Lon (PMID 27916526)

Interactions in context:
- APP protein modified form results in increased chemical synthesis of the compound (PMID 35247505)
- lomatin inhibits the reaction [APP protein modified form results in increased chemical synthesis of the compound] (PMID 35247505)
- CAT gene mutant form results in increased susceptibility to the compound (PMID 15101064)
- CAT protein results in decreased susceptibility to the compound (PMID 12521602)
- [epigallocatechin gallate co-treated with gallocatechol co-treated with epicatechin gallate co-treated with Catechin co-treated with CAT protein] results in decreased susceptibility to the compound (PMID 17440995)
- CATSUP gene mutant form results in increased susceptibility to the compound (PMID 17344383)
- IP3K1 protein results in decreased susceptibility to the compound (PMID 12398933)
- LRRK gene mutant form results in increased susceptibility to the compound (PMID 18257932)
- MRP4 protein affects the susceptibility to the compound (PMID 25474322)
- PRX2 protein affects the susceptibility to the compound (PMID 12556226)
- PRX2 protein results in decreased susceptibility to the compound (PMID 12556226)
- PRX3 protein affects the susceptibility to the compound (PMID 12556226)
- PRX3 protein results in decreased susceptibility to the compound (PMID 12556226)
- [epigallocatechin gallate co-treated with gallocatechol co-treated with epicatechin gallate co-treated with Catechin co-treated with SOD1 protein] results in decreased susceptibility to the compound (PMID 17440995)
- SPS1 gene mutant form results in increased susceptibility to the compound (PMID 12527370)
- TRA protein affects the susceptibility to the compound (PMID 27916526)

Effects on cell and tissue processes:
- the compound results in increased cellular response to oxidative stress (PMID 27916526)
- LON protein affects the reaction [the compound results in increased cellular response to oxidative stress] (PMID 27916526)
- [Ozone results in increased cellular response to oxidative stress] which results in increased abundance of the compound (PMID 39151609)
- [TRA protein affects the susceptibility to the compound] affects the reaction [the compound results in increased cellular response to oxidative stress] (PMID 27916526)
- Ellagic Acid inhibits the reaction [[Rotenone results in increased detection of oxidative stress] which results in increased abundance of the compound] (PMID 37294177)
- [Rotenone results in increased detection of oxidative stress] which results in increased abundance of the compound (PMID 37294177)
- the compound results in decreased determination of adult lifespan (PMID 31137639)
- Indigo Carmine inhibits the reaction [the compound results in decreased determination of adult lifespan] (PMID 31137639)
- [1-Methyl-4-phenyl-1,2,3,6-tetrahydropyridine affects hydrogen peroxide metabolic process] which results in increased abundance of the compound, in Body Regions (PMID 38423185)
- [Atrazine affects hydrogen peroxide metabolic process] which results in increased abundance of the compound (PMID 31319158)
- [hesperetin affects hydrogen peroxide metabolic process] which results in decreased abundance of the compound, in Body Regions (PMID 38423185)
- hesperetin inhibits the reaction [[1-Methyl-4-phenyl-1,2,3,6-tetrahydropyridine affects hydrogen peroxide metabolic process] which results in increased abundance of the compound], in Body Regions (PMID 38423185)
- [Hesperidin affects hydrogen peroxide metabolic process] which results in decreased abundance of the compound, in Body Regions (PMID 38423185)
- Hesperidin inhibits the reaction [[1-Methyl-4-phenyl-1,2,3,6-tetrahydropyridine affects hydrogen peroxide metabolic process] which results in increased abundance of the compound], in Body Regions (PMID 38423185)
- Levodopa affects the reaction [[1-Methyl-4-phenyl-1,2,3,6-tetrahydropyridine affects hydrogen peroxide metabolic process] which results in increased abundance of the compound], in Body Regions (PMID 38423185)
- SOD2 inhibits the reaction [[Atrazine affects hydrogen peroxide metabolic process] which results in increased abundance of the compound] (PMID 31319158)
- [Sodium Benzoate affects hydrogen peroxide metabolic process] which results in decreased abundance of the compound (PMID 37986221)

Compound: Hydrogen Peroxide (MeSH D006861)
